Organism: Homo sapiens
Location: Membrane; Multi-pass membrane protein
General function: Involved in calcium, potassium:sodium antiporter activity
Specific function: Critical component of the visual transduction cascade, controlling the calcium concentration of outer segments during light and darkness. Light causes a rapid lowering of cytosolic free calcium in the outer segment of both retinal rod and cone photoreceptors and the light-induced lowering of calcium is caused by extrusion via this protein which plays a key role in the process of light adaptation. Transports 1 Ca(2+) and 1 K(+) in exchange for 4 Na(+)
Domains: Na_Ca_ex (PF01699)

Associated metabolites
Calcium; Sodium

Gene Ontology
Component: integral to membrane; membrane part; intrinsic to membrane; cell part
Function: ion transmembrane transporter activity; cation transmembrane transporter activity; substrate-specific transmembrane transporter activity; transmembrane transporter activity; solute:cation antiporter activity; cation:cation antiporter activity; calcium:cation antiporter activity; calcium, potassium:sodium antiporter activity; transporter activity
Process: calcium ion transport; transmembrane transport; sensory perception; sensory perception of light stimulus; visual perception; system process; multicellular organismal process; cation transport; ion transport; transport; establishment of localization; divalent metal ion transport; neurological system process; di-, tri-valent inorganic cation transport

References
PMID 9734811, PMID 9856482, PMID 9478004, PMID 10608890

Protein: Sodium/potassium/calcium exchanger 1 (gene SLC24A1, UniProt O60721, HMDBP03126, locus 15q22); also called Na(+)/K(+)/Ca(2+)-exchange protein 1, Retinal rod Na-Ca+K exchanger